CPD2GG-5266 (cpd28853) in ModelSEED biochemistry

formula C30H50O, charge 0, mass 426.724

Formed in:
- Squalene 2,3-oxide <=> CPD2GG-5266 (rxn28829, EC 5.4.99.-)
Consumed in:
- CPD2GG-5266 <=> bayogenin (rxn28816, EC 1.14.-.-)
- CPD2GG-5266 <=> soyasapogenol E (rxn28825, EC 1.14.-.-)
- CPD2GG-5266 <=> CPD2GG-5240 (rxn28826, EC 1.14.-.-)
- CPD2GG-5266 <=> (3-beta,4-alpha)-3,23-Dihydroxyolean-12-en-28-oic acid (rxn28827, EC 1.14.-.-)
- CPD2GG-5266 <=> soyasapogenol B (rxn28831, EC 1.14.-.-)
- CPD2GG-5266 <=> zanhic acid (rxn28834, EC 4.1.21.-)